3-Hydroxy-7,8-dimethoxy-6-isopropoxy-2-naphthoate
KEGG compound C21323
Also called: 3-Hydroxy-7,8-dimethoxy-6-isopropoxy-2-naphthoic acid

## Properties
* Formula: C16H18O6
* Exact mass: 306.1103
* Mol weight: 306.31

## Reactions
* 3-Hydroxy-6,7,8-trimethoxy-2-naphthoate <=> 3-Hydroxy-7,8-dimethoxy-6-isopropoxy-2-naphthoate (R11389)
* 3-Hydroxy-7,8-dimethoxy-6-isopropoxy-2-naphthoate + CoA <=> 3-Hydroxy-7,8-dimethoxy-6-isopropoxy-2-naphthoyl-CoA (R11390)

## Pathways
* Biosynthesis of enediyne antibiotics (map01059)
* Metabolic pathways (map01100)
* Biosynthesis of secondary metabolites (map01110)

## Modules
* Kedarcidin 2-hydroxynaphthoate moiety biosynthesis, malonyl-CoA => 3,6,8-trihydroxy-2-naphthoate => 3-hydroxy-7,8-dimethoxy-6-isopropoxy-2-naphthoyl-CoA (M00831)

## Classification
* Lipids > PK  Polyketides > PK13 Aromatic polyketides > PK1302 Naphthalenes and naphthoquinones

## Cross-references
* PubChem: 319902570
